# MKRN3
Organism: Homo sapiens
Identifier: Q13064
Protein name: E3 ubiquitin-protein ligase makorin-3

Regulation collected from pathway and interaction resources:
- BIRC6+RPS27A complex activates MKRN3 [SIGNOR; PMID 34199813]
- BIRC6+UBA52 complex activates MKRN3 [SIGNOR; PMID 34199813]
- BIRC6+UBB complex activates MKRN3 [SIGNOR; PMID 34199813]
- BIRC6+UBC complex activates MKRN3 [SIGNOR; PMID 34199813]
- RPS27A+UBE2A complex activates MKRN3 [SIGNOR; PMID 34199813]
- RPS27A+UBE2B complex activates MKRN3 [SIGNOR; PMID 34199813]
- RPS27A+UBE2C complex activates MKRN3 [SIGNOR; PMID 34199813]
- RPS27A+UBE2D1 complex activates MKRN3 [SIGNOR; PMID 34199813]
- RPS27A+UBE2D2 complex activates MKRN3 [SIGNOR; PMID 34199813]
- RPS27A+UBE2D3 complex activates MKRN3 [SIGNOR; PMID 34199813]
- RPS27A+UBE2D4 complex activates MKRN3 [SIGNOR; PMID 34199813]
- RPS27A+UBE2E1 complex activates MKRN3 [SIGNOR; PMID 34199813]
- RPS27A+UBE2E2 complex activates MKRN3 [SIGNOR; PMID 34199813]
- RPS27A+UBE2E3 complex activates MKRN3 [SIGNOR; PMID 34199813]
- RPS27A+UBE2G1 complex activates MKRN3 [SIGNOR; PMID 34199813]
- RPS27A+UBE2G2 complex activates MKRN3 [SIGNOR; PMID 34199813]
- RPS27A+UBE2H complex activates MKRN3 [SIGNOR; PMID 34199813]
- RPS27A+UBE2I complex activates MKRN3 [SIGNOR; PMID 34199813]
- RPS27A+UBE2J1 complex activates MKRN3 [SIGNOR; PMID 34199813]
- RPS27A+UBE2J2 complex activates MKRN3 [SIGNOR; PMID 34199813]
- RPS27A+UBE2K complex activates MKRN3 [SIGNOR; PMID 34199813]
- RPS27A+UBE2L3 complex activates MKRN3 [SIGNOR; PMID 34199813]
- RPS27A+UBE2L5 complex activates MKRN3 [SIGNOR; PMID 34199813]
- RPS27A+UBE2L6 complex activates MKRN3 [SIGNOR; PMID 34199813]
- RPS27A+UBE2M complex activates MKRN3 [SIGNOR; PMID 34199813]
- RPS27A+UBE2N complex activates MKRN3 [SIGNOR; PMID 34199813]
- RPS27A+UBE2NL complex activates MKRN3 [SIGNOR; PMID 34199813]
- RPS27A+UBE2Q1 complex activates MKRN3 [SIGNOR; PMID 34199813]
- RPS27A+UBE2Q2 complex activates MKRN3 [SIGNOR; PMID 34199813]
- RPS27A+UBE2R2 complex activates MKRN3 [SIGNOR; PMID 34199813]
- RPS27A+UBE2S complex activates MKRN3 [SIGNOR; PMID 34199813]
- RPS27A+UBE2T complex activates MKRN3 [SIGNOR; PMID 34199813]
- RPS27A+UBE2U complex activates MKRN3 [SIGNOR; PMID 34199813]
- RPS27A+UBE2V1 complex activates MKRN3 [SIGNOR; PMID 34199813]
- RPS27A+UBE2V2 complex activates MKRN3 [SIGNOR; PMID 34199813]
- RPS27A+UBE2W complex activates MKRN3 [SIGNOR; PMID 34199813]
- RPS27A+UBE2Z complex activates MKRN3 [SIGNOR; PMID 34199813]
- UBA52+UBE2A complex activates MKRN3 [SIGNOR; PMID 34199813]
- UBA52+UBE2B complex activates MKRN3 [SIGNOR; PMID 34199813]
- UBA52+UBE2C complex activates MKRN3 [SIGNOR; PMID 34199813]
- UBA52+UBE2D1 complex activates MKRN3 [SIGNOR; PMID 34199813]
- UBA52+UBE2D2 complex activates MKRN3 [SIGNOR; PMID 34199813]
- UBA52+UBE2D3 complex activates MKRN3 [SIGNOR; PMID 34199813]
- UBA52+UBE2D4 complex activates MKRN3 [SIGNOR; PMID 34199813]
- UBA52+UBE2E1 complex activates MKRN3 [SIGNOR; PMID 34199813]
- UBA52+UBE2E2 complex activates MKRN3 [SIGNOR; PMID 34199813]
- UBA52+UBE2E3 complex activates MKRN3 [SIGNOR; PMID 34199813]
- UBA52+UBE2G1 complex activates MKRN3 [SIGNOR; PMID 34199813]
- UBA52+UBE2G2 complex activates MKRN3 [SIGNOR; PMID 34199813]
- UBA52+UBE2H complex activates MKRN3 [SIGNOR; PMID 34199813]
- UBA52+UBE2I complex activates MKRN3 [SIGNOR; PMID 34199813]
- UBA52+UBE2J1 complex activates MKRN3 [SIGNOR; PMID 34199813]
- UBA52+UBE2J2 complex activates MKRN3 [SIGNOR; PMID 34199813]
- UBA52+UBE2K complex activates MKRN3 [SIGNOR; PMID 34199813]
- UBA52+UBE2L3 complex activates MKRN3 [SIGNOR; PMID 34199813]
- UBA52+UBE2L5 complex activates MKRN3 [SIGNOR; PMID 34199813]
- UBA52+UBE2L6 complex activates MKRN3 [SIGNOR; PMID 34199813]
- UBA52+UBE2M complex activates MKRN3 [SIGNOR; PMID 34199813]
- UBA52+UBE2N complex activates MKRN3 [SIGNOR; PMID 34199813]
- UBA52+UBE2NL complex activates MKRN3 [SIGNOR; PMID 34199813]
- UBA52+UBE2Q1 complex activates MKRN3 [SIGNOR; PMID 34199813]
- UBA52+UBE2Q2 complex activates MKRN3 [SIGNOR; PMID 34199813]
- UBA52+UBE2R2 complex activates MKRN3 [SIGNOR; PMID 34199813]
- UBA52+UBE2S complex activates MKRN3 [SIGNOR; PMID 34199813]
- UBA52+UBE2T complex activates MKRN3 [SIGNOR; PMID 34199813]
- UBA52+UBE2U complex activates MKRN3 [SIGNOR; PMID 34199813]
- UBA52+UBE2V1 complex activates MKRN3 [SIGNOR; PMID 34199813]
- UBA52+UBE2V2 complex activates MKRN3 [SIGNOR; PMID 34199813]
- UBA52+UBE2W complex activates MKRN3 [SIGNOR; PMID 34199813]
- UBA52+UBE2Z complex activates MKRN3 [SIGNOR; PMID 34199813]
- UBB+UBE2A complex activates MKRN3 [SIGNOR; PMID 34199813]
- UBB+UBE2B complex activates MKRN3 [SIGNOR; PMID 34199813]
- UBB+UBE2C complex activates MKRN3 [SIGNOR; PMID 34199813]
- UBB+UBE2D1 complex activates MKRN3 [SIGNOR; PMID 34199813]
- UBB+UBE2D2 complex activates MKRN3 [SIGNOR; PMID 34199813]
- UBB+UBE2D3 complex activates MKRN3 [SIGNOR; PMID 34199813]
- UBB+UBE2D4 complex activates MKRN3 [SIGNOR; PMID 34199813]
- UBB+UBE2E1 complex activates MKRN3 [SIGNOR; PMID 34199813]
- UBB+UBE2E2 complex activates MKRN3 [SIGNOR; PMID 34199813]
- UBB+UBE2E3 complex activates MKRN3 [SIGNOR; PMID 34199813]
- UBB+UBE2G1 complex activates MKRN3 [SIGNOR; PMID 34199813]
- UBB+UBE2G2 complex activates MKRN3 [SIGNOR; PMID 34199813]
- UBB+UBE2H complex activates MKRN3 [SIGNOR; PMID 34199813]
- UBB+UBE2I complex activates MKRN3 [SIGNOR; PMID 34199813]
- UBB+UBE2J1 complex activates MKRN3 [SIGNOR; PMID 34199813]
- UBB+UBE2J2 complex activates MKRN3 [SIGNOR; PMID 34199813]
- UBB+UBE2K complex activates MKRN3 [SIGNOR; PMID 34199813]
- UBB+UBE2L3 complex activates MKRN3 [SIGNOR; PMID 34199813]
- UBB+UBE2L5 complex activates MKRN3 [SIGNOR; PMID 34199813]
- UBB+UBE2L6 complex activates MKRN3 [SIGNOR; PMID 34199813]
- UBB+UBE2M complex activates MKRN3 [SIGNOR; PMID 34199813]
- UBB+UBE2N complex activates MKRN3 [SIGNOR; PMID 34199813]
- UBB+UBE2NL complex activates MKRN3 [SIGNOR; PMID 34199813]
- UBB+UBE2Q1 complex activates MKRN3 [SIGNOR; PMID 34199813]
- UBB+UBE2Q2 complex activates MKRN3 [SIGNOR; PMID 34199813]
- UBB+UBE2R2 complex activates MKRN3 [SIGNOR; PMID 34199813]
- UBB+UBE2S complex activates MKRN3 [SIGNOR; PMID 34199813]
- UBB+UBE2T complex activates MKRN3 [SIGNOR; PMID 34199813]
- UBB+UBE2U complex activates MKRN3 [SIGNOR; PMID 34199813]
- UBB+UBE2V1 complex activates MKRN3 [SIGNOR; PMID 34199813]
- UBB+UBE2V2 complex activates MKRN3 [SIGNOR; PMID 34199813]
- UBB+UBE2W complex activates MKRN3 [SIGNOR; PMID 34199813]
- UBB+UBE2Z complex activates MKRN3 [SIGNOR; PMID 34199813]
- UBC+UBE2A complex activates MKRN3 [SIGNOR; PMID 34199813]
- UBC+UBE2B complex activates MKRN3 [SIGNOR; PMID 34199813]
- UBC+UBE2C complex activates MKRN3 [SIGNOR; PMID 34199813]
- UBC+UBE2D1 complex activates MKRN3 [SIGNOR; PMID 34199813]
- UBC+UBE2D2 complex activates MKRN3 [SIGNOR; PMID 34199813]
- UBC+UBE2D3 complex activates MKRN3 [SIGNOR; PMID 34199813]
- UBC+UBE2D4 complex activates MKRN3 [SIGNOR; PMID 34199813]
- UBC+UBE2E1 complex activates MKRN3 [SIGNOR; PMID 34199813]
- UBC+UBE2E2 complex activates MKRN3 [SIGNOR; PMID 34199813]
- UBC+UBE2E3 complex activates MKRN3 [SIGNOR; PMID 34199813]
- UBC+UBE2G1 complex activates MKRN3 [SIGNOR; PMID 34199813]
- UBC+UBE2G2 complex activates MKRN3 [SIGNOR; PMID 34199813]
- UBC+UBE2H complex activates MKRN3 [SIGNOR; PMID 34199813]
- UBC+UBE2I complex activates MKRN3 [SIGNOR; PMID 34199813]
- UBC+UBE2J1 complex activates MKRN3 [SIGNOR; PMID 34199813]
- UBC+UBE2J2 complex activates MKRN3 [SIGNOR; PMID 34199813]
- UBC+UBE2K complex activates MKRN3 [SIGNOR; PMID 34199813]
- UBC+UBE2L3 complex activates MKRN3 [SIGNOR; PMID 34199813]
- UBC+UBE2L5 complex activates MKRN3 [SIGNOR; PMID 34199813]
- UBC+UBE2L6 complex activates MKRN3 [SIGNOR; PMID 34199813]
- UBC+UBE2M complex activates MKRN3 [SIGNOR; PMID 34199813]
- UBC+UBE2N complex activates MKRN3 [SIGNOR; PMID 34199813]
- UBC+UBE2NL complex activates MKRN3 [SIGNOR; PMID 34199813]
- UBC+UBE2Q1 complex activates MKRN3 [SIGNOR; PMID 34199813]
- UBC+UBE2Q2 complex activates MKRN3 [SIGNOR; PMID 34199813]
- UBC+UBE2R2 complex activates MKRN3 [SIGNOR; PMID 34199813]
- UBC+UBE2S complex activates MKRN3 [SIGNOR; PMID 34199813]
- UBC+UBE2T complex activates MKRN3 [SIGNOR; PMID 34199813]
- UBC+UBE2U complex activates MKRN3 [SIGNOR; PMID 34199813]
- UBC+UBE2V1 complex activates MKRN3 [SIGNOR; PMID 34199813]
- UBC+UBE2V2 complex activates MKRN3 [SIGNOR; PMID 34199813]
- UBC+UBE2W complex activates MKRN3 [SIGNOR; PMID 34199813]
- UBC+UBE2Z complex activates MKRN3 [SIGNOR; PMID 34199813]
- Binding partners, no direction known: BEX2 [HuRI, IntAct; PMID 25416956, 32296183]; FAM110A [HuRI, IntAct; PMID 25416956, 32296183]; MBD3 [HINT, HuRI; PMID 34692086]; MDM4 [HuRI, IntAct, Lit-BM-17; PMID 22493164, 27107012, 32296183]; MKRN3 [HuRI, IntAct; PMID 22493164, 25416956, 32296183]; POLR1C [HuRI, IntAct; PMID 27107012, 32296183]; PRPF31 [HINT, HuRI, IntAct; PMID 25910212, 25416956, 27107012, 32296183]; PSMA1 [HuRI, IntAct; PMID 25416956, 32296183]; SCNM1 [HuRI, IntAct; PMID 25416956, 32296183]; TCHP [HuRI, IntAct; PMID 25416956, 31515488, 32296183]; TLE5 [HuRI, IntAct; PMID 27107012, 32296183]; UBE2D1 [HINT, IntAct, SPIKE; PMID 33744966, 34692086, 19549727, 25416956]; ZNF688 [HINT, HuRI; PMID 26871637]

Intercellular roles and location: intracellular